Text mining of the figure suggests these Homo sapiens genes: IFNAR2, JAK1, JAK2, IRF1, ISG15, OAS1, TES, IFNAR1, TYK2, STAT2, IRF7, IFNGR2, IFNGR1, IFIH1, IFIT1, STAT1, IFNLR1

Caption: Scheme of retrotransposon-mediated IFN responses in SLE and DM. (A) The activation level of the IFN production pathway in patients with SLE and DM differed. Genes with significantly elevated and suppressed expression compared with those in the control group are highlighted in red and blue, respectively. (B) The correlation among genes. Genes with significantly elevated and suppressed expression compared with those in the control are highlighted in red and blue, respectively. The connected lines show the significant positive correlations between two genes calculated by a nonparametric Spearman’s rank correlation test. TE; transposable element, nRTK;: nonreceptor tyrosine kinase, TF; transcription factor.
Paper: Coordination of retrotransposons and type I interferon with distinct interferon pathways in dermatomyositis, systemic lupus erythematosus and autoimmune blistering disease. Yuko Kuriyama, et al. Sci Rep. 2021;11:23146. PMC8632942, F6
Pathway figure: Coordination of retrotransposons and type I interferon with distinct interferon pathways in dermatomyositis, systemic lupus erythematosus and autoimmune blistering disease
